Organism: Homo sapiens

Regulation collected from pathway and interaction resources:
1. CDK1 (Cyclin-dependent kinase 1) inhibits [this gene product] [HPRD, PhosphoSite, SIGNOR, iPTMnet, phosphoELM; PMID 19767751]
2. MAPK1 (Mitogen-activated protein kinase 1) inhibits [this gene product] [HPRD, PhosphoSite, SIGNOR, iPTMnet, phosphoELM; PMID 19767751]
3. MAPK3 (Mitogen-activated protein kinase 3) inhibits [this gene product] [HPRD, PhosphoSite, SIGNOR, iPTMnet, phosphoELM; PMID 19767751]
4. Signalling regulators without a cited paper, each activates [this gene product]: RCC1 [Wang]
5. hsa-miR-191 targets the mRNA of [this gene product] [miRTarBase; PMID 33420627]
6. Phosphorylation at Ser221 by CDK1 [HPRD, PhosphoSite, SIGNOR, phosphoELM; PMID 19767751]; MAPK3 [HPRD, PhosphoSite, SIGNOR, phosphoELM; PMID 19767751]; MAPK1 [HPRD, PhosphoSite, SIGNOR, phosphoELM; PMID 19767751]
7. Phosphorylation at Ser315 by MAPK3 [PhosphoSite, SIGNOR; PMID 19767751]; MAPK1 [PhosphoSite, SIGNOR; PMID 19767751]
8. Binding partners, no direction known: KPNA2 [HINT, HPRD, HuRI, IntAct; PMID 12176322, 33961781, 35271311, 25416956, 32296183]; KPNA3 [HINT, HuRI, IntAct; PMID 33961781, 25416956, 32296183]; KPNA4 [HINT, HuRI, IntAct; PMID 33961781, 35271311, 25416956, 32296183]; KPNA5 [HINT, HuRI, IntAct; PMID 33961781, 25416956, 31515488, 32296183]; KPNA6 [HINT, HuRI, IntAct; PMID 33961781, 35271311, 25416956, 32296183]; NUP153 [BioGRID, HINT, Wang; PMID 28751496, 26496610, 33961781, 35271311]

Intercellular roles and location: intracellular

Target: NUP50
Identifier: Q9UKX7
Protein name: Nuclear pore complex protein Nup50